# Dobutamine Action Pathway (New) (SMP0123129)

Organism: Homo sapiens
Category: Metabolite Pathway / Drug Action

## Description
Dobutamine is a direct-acting sympathomimetic with a catecholamine-like structure akin to dopamine that is typically administered as intravenous medication. Unlike dopamine, dobutamine does not cause release of endogenous norepinephrine. Instead, it acts as a cardiac stimulant and stimulates adrenergic receptors to increase force of contraction. In the heart, its inotropic effect (increased contractility) is greater than its chronotropic effect, so dobutamine is used for acute heart failure and cardiogenic shock without evoking vasoconstriction or tachycardia. Dobutamine agonizes cardiac beta-1 adrenoceptors to increase intracellular via G protein-mediated cyclic AMP and protein kinase A (PKA) signaling, which increases calcium ion influx in cardiac myocytes from both intracellular stores and through L-type calcium channels. Dobutamine can also bind to beta-2 or alpha receptors, though less potently than it binds to beta-1 adrenoceptors. Through beta-2 adrenoceptor agonism, dobutamine may produce weak bronchodilation. For patients with cardiac decompensation, dobutamine is required for inotropic support. It may also function as a cardiotonic after myocardial infarction or open heart surgery. Clinically, it is used to induce cardiac stimulation with mild vasodilation. Overall, it exerts mild chronotropic, arrhythmogenic, hypertensive, and vasodilatory effects.

## Proteins
Tropomyosin alpha-1 chain (TPM1, P09493); Tropomyosin beta chain (TPM2, P07951); Beta-1 adrenergic receptor (ADRB1, P08588); Ryanodine receptor 2 (RYR2, Q92736); cAMP-dependent protein kinase type I-alpha regulatory subunit (PRKAR1A, P10644); Sodium/calcium exchanger 1 (SLC8A1, P32418); Sarcoplasmic/endoplasmic reticulum calcium ATPase 2 (ATP2A2, P16615); cAMP-dependent protein kinase catalytic subunit alpha (PRKACA, P17612)

## Compounds and other labels in the diagram
Acebutolol; Adenosine diphosphate; Adenosine triphosphate; Calcium; Dobutamine; Phosphate; Sodium; Troponin; Water

## References
PMID 1859148, PMID 6263950, PMID 33101902, PMID 29340539, PMID 28553949, PMID 3310640, PMID 9279221, PMID 10441323, PMID 10441324, PMID 2844796, PMID 1374913, PMID 11241183, PMID 14702039, PMID 15046072, PMID 8809036